Reaction catalysed:
- D-ribitol 5-phosphate + NADP(+) = D-ribulose 5-phosphate + NADPH + H(+)
Rhea reactions: D-ribitol 5-phosphate + NADP(+) = D-ribulose 5-phosphate + NADPH + H(+) (RHEA:19921)
Cofactors recorded on its proteins: Zn(2+) (4)
Pathways recorded on its proteins:
- Cell wall biogenesis; poly(ribitol phosphate) teichoic acid biosynthesis (4)
- Capsule biogenesis; capsule polysaccharide biosynthesis (2)

Swiss-Prot proteins (6 in 4 organisms):
- Bacillus spizizenii (strain ATCC 23059 / NRRL B-14472 / W23) (Bacillus subtilis subsp. spizizenii): tarJ (Q8RKJ0)
- Haemophilus influenzae: acs1 (Q48154), bcs1 (Q48230)
- Staphylococcus aureus (strain NCTC 8325 / PS 47): tarJ (Q2G1B9), tarJ' (Q2G1C4)
- Streptococcus pneumoniae (strain ATCC BAA-255 / R6): tarJ (Q8DPI3)

This is EC 1.1.1.405, ribitol-5-phosphate 2-dehydrogenase (NADP(+)).
Other names: D-ribulose 5-phosphate reductase; ribulose-5-phosphate reductase; ribulose-5-P reductase
Class: Oxidoreductases (EC 1.-.-.-) > Acting on the CH-OH group of donors (EC 1.1.-.-) > With NAD(+) or NADP(+) as acceptor (EC 1.1.1.-)
Comments:
- The enzyme, characterized in bacteria, is specific for NADP.
- It is part of the synthesis pathway of CDP-ribitol.
- In Haemophilus influenzae it is part of a multifunctional enzyme also catalyzing EC 2.7.7.40. cf. EC 1.1.1.137.
